Automatic matches of the figure's words to Homo sapiens gene names (unchecked): CPT2, ACOT4, FAS, CYP2C9, PGD

Caption: . Biosynthetic and metabolizing pathway of arachidonic acid.
Paper: Presence of arachidonoyl-carnitine is associated with adverse cardiometabolic responses in hypertensive patients treated with atenolol. Liming Weng, et al. Metabolomics. 2016 Oct;12(10):160. PMC5313050, Fig. 3
Pathway figure: Presence of arachidonoyl-carnitine is associated with adverse cardiometabolic responses in hypertensive patients treated with atenolol
